MNXR120515: reaction in the MetaNetX namespace

Reaction: proto-zwittermicin A + H2O = an acyl-D-asparagine + (+)-zwittermicin A
Not balanced or not checked.
EC numbers: 3.4.11

The same reaction in each source database:
- MetaCyc RXN-16934: proto-zwittermicin A + H2O => zwittermicin A + an acyl-D-asparagine
- ModelSEED rxn40739: H2O + proto-zwittermicin A = Zwittermicin A + CPD-18252
